Kinetic measurements of one enzymatic reaction
Homo sapiens: phosphoglycerate kinase (EC 2.7.2.3), PGK1 (P00558). Source: Phosphorylation of pyrimidine L-deoxynucleoside analog diphosphates. Kinetics of phosphorylation and dephosphorylation of nucleoside analog diphosphates and triphosphates by 3-phosphoglycerate kinase (PMID 12080078).
  - forward direction; tissue Hep-G2 cell; rate law Michaelis-Menten; recombinant; pH 7.5, 37 °C; concentration(Glycerate 3-phosphate) 0.004 M, Km(dCTP) 0.0001098 ± 3.9e-06 M, kcat 0.006667 ± 0.0006667 s^-1
  - forward direction; tissue Hep-G2 cell; concentration(Glycerate 3-phosphate) 0.004 M, Km(dCTP) 8.25e-05 ± 4.9e-06 M, kcat 0.02833 ± 0.0006667 s^-1
  - forward direction; tissue Hep-G2 cell; Km(dCTP) 0.0001012 ± 1.5e-06 M, kcat 0.04 ± 0.005 s^-1, concentration(Glycerate 3-phosphate) 0.004 M
  - forward direction; tissue Hep-G2 cell; kcat 0.055 ± 0.001667 s^-1, Km(dCTP) 9.48e-05 ± 9.1e-06 M, concentration(Glycerate 3-phosphate) 0.004 M
  - forward direction; tissue Hep-G2 cell; concentration(Glycerate 3-phosphate) 0.004 M, Km(dCTP) 8.93e-05 ± 7e-07 M, kcat 0.02167 ± 0.001167 s^-1

Reaction: Glycerate 3-phosphate + dCTP <-> Glycerate 1,3-bisphosphate + dCDP (SABIO-RK)